MNXR148659: CDP-choline:1-alkyl-2-acetylglycerol cholinephosphotransferase

Reaction: CDP-choline (MNXM1103046) + a 1-O-alkyl-2-acetyl-sn-glycerol (MNXM730083) = CMP (MNXM1103302) + 2-Acetyl-1-alkyl-sn-glycero-3-phosphocholine (MNXM732196)
Not balanced or not checked.
EC numbers: 2.7.8.2 (diacylglycerol cholinephosphotransferase)

The same reaction in each source database:
- ModelSEED rxn06652 (CDP-choline:1-alkyl-2-acetylglycerol cholinephosphotransferase; R04321): CDPcholine + 1-Alkyl-2-acetyl-sn-glycerol = CMP + H+ + 2-Acetyl-1-alkyl-sn-glycero-3-phosphocholine
